A compound

Properties:
- Formula: C12H23N3O6
- Exact mass: 305.1587
- Mol weight: 305.33

Reactions:
- Paromamine + S-Adenosyl-L-methionine + Reduced acceptor <=> this compound + L-Methionine + 5'-Deoxyadenosine + Acceptor + H2O (R11274)
- this compound + NADPH + H+ <=> Lividamine + NADP+ (R11276, EC 1.1.1.-)

Pathways:
- Neomycin, kanamycin and gentamicin biosynthesis (map00524)
- Biosynthesis of secondary metabolites (map01110)

Name of this compound: 4'-Oxolividamine
KEGG compound C21257
Also called: 3'-Deoxy-4'-oxoparomamine

Cross-references:
- PubChem: 315661356
